Organism: Homo sapiens

Receptors in cell-cell communication lists:
- ACVR1B (Activin receptor type-1B): listed by Baccin 2019 (via LIANA), CellTalkDB, ConnectomeDB2025, EMBRACE (via LIANA), LRdb, NicheNet v1, NicheNet v2, OmniPath ligrecextra, Qiao 2014, Ramilowski 2015, connectomeDB2020, iTALK; secreted ligand; literature supported; stimulation; PMID 12414726
- ACVR2B (Activin receptor type-2B): listed by Baccin 2019 (via LIANA), CellTalkDB, ConnectomeDB2025, EMBRACE (via LIANA), LRdb, NicheNet v1, NicheNet v2, OmniPath ligrecextra, Qiao 2014, Ramilowski 2015, connectomeDB2020, iTALK; secreted ligand; inferred from the human pair; literature supported; stimulation; PMID 12414726, 16845371, 33961781, 21054789, 16446785, 23331499
- ACVR2A (Activin receptor type-2A): listed by Baccin 2019 (via LIANA), CellTalkDB, ConnectomeDB2025, EMBRACE (via LIANA), LRdb, NicheNet v1, NicheNet v2, OmniPath ligrecextra, Ramilowski 2015, connectomeDB2020, iTALK; secreted ligand; literature supported; stimulation; PMID 26198319, 32196115, 12414726, 35643319
- ACVR1B+ACVR2B: listed by CellChatDB (via LIANA), CellChatDB v2, CellPhoneDB (via LIANA), CellPhoneDB v5, Cellinker (via LIANA), ICELLNET (via LIANA), ICELLNET v2, LIANA consensus, OmniPath ligrecextra; GDF signalling; secreted signaling; KEGG: hsa04350; Signaling by Growth differentiation factor; ligand-receptor; Cytokine: TGF; PMID 22710174, 27481709, 16845371
- ACVR1B+ACVR2A: listed by CellPhoneDB (via LIANA), CellPhoneDB v5, ICELLNET (via LIANA), ICELLNET v2, LIANA consensus, OmniPath ligrecextra; Signaling by Growth differentiation factor; ligand-receptor; Cytokine: TGF; PMID 22710174, 27481709
- ACVR1C (Activin receptor type-1C): listed by Cellinker (via LIANA), ConnectomeDB2025, LIANA consensus, NicheNet v1, NicheNet v2, Qiao 2014; inferred from the human pair; predicted; PMID 16845371
- ACVR2A+TGFBR1: listed by CellChatDB (via LIANA), CellPhoneDB (via LIANA), Cellinker (via LIANA), ICELLNET (via LIANA), LIANA consensus, OmniPath ligrecextra; PMID 12414726, 16845371
- ACVR2B+TGFBR1: listed by CellChatDB (via LIANA), CellPhoneDB (via LIANA), Cellinker (via LIANA), ICELLNET (via LIANA), LIANA consensus, OmniPath ligrecextra; PMID 12414726, 16845371
- BMPR1A (Bone morphogenetic protein receptor type-1A): listed by CellTalkDB, LIANA consensus, LRdb, NicheNet v2, OmniPath ligrecextra; PMID 32196115
- BMPR1B (Bone morphogenetic protein receptor type-1B): listed by CellTalkDB, LIANA consensus, LRdb, NicheNet v2, OmniPath ligrecextra; PMID 32196115
- BMPR2 (Bone morphogenetic protein receptor type-2): listed by CellTalkDB, LIANA consensus, LRdb, NicheNet v2, OmniPath ligrecextra; PMID 32196115
- ANTXR1 (Anthrax toxin receptor 1): listed by CellPhoneDB (via LIANA), LIANA consensus, NicheNet v1; predicted
- TGFBR1 (TGF-beta receptor type-1): listed by ConnectomeDB2025, NicheNet v1, NicheNet v2; inferred from the human pair; predicted; PMID 16845371
- TGFBR1+ACVR2A: listed by CellChatDB v2, CellPhoneDB v5, ICELLNET v2; GDF signalling; secreted signaling; KEGG: hsa04350; Signaling by Growth differentiation factor; ligand-receptor; Cytokine: TGF; PMID 22710174, 16845371, 12414726
- TGFBR1+ACVR2B: listed by CellChatDB v2, CellPhoneDB v5, ICELLNET v2; GDF signalling; secreted signaling; KEGG: hsa04350; Signaling by Growth differentiation factor; ligand-receptor; Cytokine: TGF; PMID 22710174, 16845371, 12414726
- ACTR2 (Actin-related protein 2): listed by LIANA consensus

Ligand: GDF11
Protein name: Growth/differentiation factor 11